Reaction: 2-aminoprop-2-enoate (MNXM734499) + indole (MNXM735090) = L-tryptophan (MNXM741553)
Mass and charge balanced.
Compounds:
- 2-aminoprop-2-enoate (MNXM734499; chebi:76565), C3H5NO2, charge 0, SMILES C=C([NH3+])C(=O)[O-]
- indole (MNXM735090; chebi:16881), C8H7N, charge 0, SMILES C1=CC2=C(C=C1)NC=C2
- L-tryptophan (MNXM741553; chebi:57912), C11H12N2O2, charge 0, SMILES [NH3+][C@@H](CC1=CNC2=C1C=CC=C2)C(=O)[O-]

The same reaction in each source database:
- KEGG: L-Tryptophan <=> Indole + Dehydroalanine
- MetaCyc: L-tryptophan <=> indole + 2-aminoprop-2-enoate
- Rhea: L-tryptophan = indole + 2-aminoprop-2-enoate
- ModelSEED: L-Tryptophan = indol + Dehydroalanine

Names: tryptophanase
EC numbers: 4.1.99.1 (tryptophanase)
Source identifiers: KEGG R12758, MetaCyc RXN-15578, Rhea 42976, ModelSEED rxn41531
MetaNetX MNXR119460
